Automatic matches of the figure's words to Homo sapiens gene names (unchecked): TRAF6, NGFR, GRB2, BDNF, BAX, GAB1, YY1, HSD3B1, GSK3B, HRAS, CAT, GHRH, MAP3K5, RAC1, MAP2K7

Caption: Network analyses showed that all the genes involved in the major branching events in are related to positive regulation of cellular, biological processes and relevant to growth and organ development (the nerve growth-factor signaling pathway and retinal cone-cell development, also see ). All the symbols are explained in the MetaCore legend ().
Paper: Prediction of susceptibility to major depression by a model of interactions of multiple functional genetic variants and environmental factors. M-L Wong, et al. Mol Psychiatry. 2012 Jun;17(6):624-633. PMC3359641, F3
Pathway figure: Prediction of susceptibility to major depression by a model of interactions of multiple functional genetic variants and environmental factors
